D-alanine degradation in Escherichia coli O17:K52:H18 (strain UMN026 / ExPEC)

Class: Amino-acid degradation

Sub-pathway: NH(3) and pyruvate from D-alanine
Step 1 of 1: D-amino acid dehydrogenase, gene dadA (ECUMN_1478), UniProt B7N3Z3, EC 1.4.99.-
  a D-alpha-amino acid + A + H2O = a 2-oxocarboxylate + AH2 + NH4(+) [RHEA:18125]
  Cofactors: FAD
  Function: Oxidative deamination of D-amino acids.
